C1z-C1z:C1z+*-*+C1z:C1a+C1a+C1x-C1a+C1a+C1x; C1z-C1z:C1z+*-*+C1z:C1a+C1a+C1x-C1a+C1a+C1x; C1z-C1z:C1z+*-*+O2x:C1a+C1x+C5a-C1a+C1x+C1z; C1z-C1z:C1z+*-*+O2x:C1a+C1x+C5a-C1a+C1x+C1z; C5a-C1z:*-C1z:C1z+C2b+O5a-C1z+C2b+O2x; C5a-C1z:*-C1z:C1z+C2b+O5a-C1z+C2b+O2x; O5a-O2x:*-C1z:C5a-C1z; O5a-O2x:*-C1z:C5a-C1z
KEGG reaction class RC02021 (atom-type changes at the reaction centre, the different atoms and the matched atoms)

## Substrate-product pairs
* Capsorubin / Violaxanthin

## Reactions
* Violaxanthin <=> Capsorubin (R07320)

## Pathways
* Carotenoid biosynthesis (rn00906)
* Biosynthesis of secondary metabolites (rn01110)

## Orthologs
* capsanthin/capsorubin synthase [EC:5.3.99.8] (K14593)
